EC 1.3.1.33, protochlorophyllide reductase (SABIO-RK enzyme)
Other names: chlorophyllide-a:NADP+ 7,8-oxidoreductase; NADPH2-protochlorophyllide oxidoreductase; NADPH-protochlorophyllide oxidoreductase; NADPH-protochlorophyllide reductase; protochlorophyllide oxidoreductase; protochlorophyllide photooxidoreductase
Class: Oxidoreductases > Acting on the CH-CH group of donors > With NAD(+) or NADP(+) as acceptor

Reactions measured:
- NADP+ + Chlorophyllide a <-> H+ + NADPH + Protochlorophyllide
- NADP+ + Divinyl chlorophyllide a <-> H+ + NADPH + Divinylprotochlorophyllide